Organism: Mycobacterium bovis (strain ATCC BAA-935 / AF2122/97)

Sub-pathway: 1-deoxy-D-xylulose 5-phosphate from D-glyceraldehyde 3-phosphate and pyruvate
Step 1 of 1: 1-deoxy-D-xylulose-5-phosphate synthase, gene dxs (BQ2027_MB2701C), UniProt P0A555, EC 2.2.1.7
  D-glyceraldehyde 3-phosphate + pyruvate + H(+) = 1-deoxy-D-xylulose 5-phosphate + CO2 [RHEA:12605]
  Cofactors: Mg(2+), thiamine diphosphate
  Evidence for the pathway: by sequence model

Pathway: 1-deoxy-D-xylulose 5-phosphate biosynthesis (metabolic intermediate biosynthesis) in Mycobacterium bovis (strain ATCC BAA-935 / AF2122/97).
